Caption: Schematic model illustrating the phenylpropanoids biosynthetic pathway. The enzymes whose expression was different in the genotypes E1 and E115 are indicated by a red font. PAL, Phenylalanine-ammonia-lyase; C4H, cinnamate 4-hydroxylase; 4CL, 4-coumarate: CoA ligase; HCT, cinnamoyl-CoA shikimate/quinate transferase; C3H, p-coumaroyl ester 3-hydroxylase; CHS, chalcone synthase; CHI, chalcone isomerase; F3H, flavanone-3-hydroxylase; FLS, flavonol synthase; 3GT, flavonoid-3-O-glucosyltransferase; RT, flavonoid 3-O-glucoside-rhamnosyltransferase; DFR, dihydroflavonol reductase; ANS, anthocyanidin synthase; COMT, caffeic/5-hydroxyferulic acid O-methyltransferase; CCoAOMT, caffeoyl-CoA O-methyltransferase
Paper: New insights in the control of antioxidants accumulation in tomato by transcriptomic analyses of genotypes exhibiting contrasting levels of fruit metabolites. Adriana Sacco, et al. BMC Genomics. 2019;20:43. PMC6332538, F3
Pathway figure: Schematic model illustrating the phenylpropanoids biosynthetic pathway
